Families of one transporter superfamily:

4.A.1 - The PTS Glucose-Glucoside (Glc) Family
4.A.2 - The PTS Fructose-Mannitol (Fru) Family
4.A.3 - The PTS Lactose-N,N'-Diacetylchitobiose-β-glucoside (Lac) Family
4.A.4 - The PTS Glucitol (Gut) Family

The entry described above is PTS-GFL Superfamily (Transporter Classification Database).